MNXR206704: reaction in the MetaNetX namespace

Reaction: 3(S),6(S)-dihydroxy-tetradec-8Z-enoate = 6(S)-hydroxy-tetradeca-2E,8Z-dienoate + H2O
Mass and charge balanced.
Compounds:
- 3(S),6(S)-dihydroxy-tetradec-8Z-enoate (MNXM1560379; vmhM:CE5317), C14H25O4, charge -1, SMILES CCCCC/C=C\CC(O)CCC(O)CC(=O)[O-]
- 6(S)-hydroxy-tetradeca-2E,8Z-dienoate (MNXM1560384; vmhM:CE5324), C14H23O3, charge -1, SMILES CCCCC/C=C\CC(O)CC/C=C/C(=O)[O-]
- H2O (WATER; mnx:WATER), H2O, charge 0, SMILES [H]O[H]

The same reaction in each source database:
- VMH RE3401M: Water + 6(S)-hydroxy-tetradeca-2E,8Z-dienoate => 3(S),6(S)-dihydroxy-tetradec-8Z-enoate
